ZbHAA1 regulon
Zygosaccharomyces bailii IST302, YEASTRACT+

Systematic name: ZBIST_2620
Targets: 1907 genes: 0 with DNA binding evidence, 1907 with expression evidence, 0 with both
Sign: positive means that the factor raises the gene's expression

RT-PCR - wt vs TF mutant (indirect evidence; Palma 2017, PMID 28086780). Strain IST302. Condition: 140 mM acetic acid (1H). Genes positively regulated (6):
ZbHSP30, ZbHRK1, ZbYGP1, ZbTPO3, ZbYRO2, ZbMSN4

RT-PCR - wt vs TF mutant (indirect evidence; Palma 2017, PMID 28086780). Strain IST302. Condition: 0.1 mM CuSO4 (1H). Genes positively regulated (1):
ZBIST_3713

RNA-seq - wt vs TF mutant (indirect evidence; PMID 30237501). Strain IST302. Condition: Batch cultured at 30.C in liquid mineral medium (MM) containing 2% glucose, at pH 4.0, and supplemented with CuSO4 (0.08 mM final concentration). Genes positively regulated (2):
ZbFRE3-1, ZBIST_4824

RNA-seq - wt vs TF mutant (indirect evidence; PMID 30237501). Strain IST302. Condition: Batch cultured at 30.C in liquid mineral medium (MM) containing 2% glucose, at pH 4.0, and supplemented with acetic acid (140 mM final concentration). Genes positively regulated (2):
ZBIST_5070, ZbARR3

RNA-seq - wt vs TF mutant (indirect evidence; PMID 30237501). Strain IST302. Condition: Batch cultured at 30.C in liquid mineral medium (MM) containing 2% glucose, at pH 4.0. Genes positively regulated (2):
ZbLDH1, ZbARR3

RNA-seq analysis - WT vs TF Deletion (indirect evidence; PMID 30237501). Strain IST302. Condition: Cells were cultivated in MM medium until mid-exponential phase was reached (OD at 600 nm 0.6 ± 0.05) and subsequently re-inoculated in three flasks for each strain at an initial optical density of 0.2 ± 0.01 in the same unsupplemented media. After 1 hour of growth, CuSO4 was added to a final concentration of 0.08 mM. 1 hour after this addition, the cells were harvested. Transcription factor gene deletion. Genes negatively regulated (868):
ZBIST_0001, ZbRHO1, ZbHRI1, ZbAYR1, ZbPOX1, ZbGYP5, ZBIST_0051, ZbGAL4, ZbSEO1, ZBIST_0056, ZbHSC82, ZBIST_0066, ZBIST_0069, ZBIST_0075, ZbHSP26, ZbCET1, ZbMMT2, ZbDDR48, ZBIST_0092, ZbLEA1, ZbCEG1, ZBIST_0114, ZbUBP14, ZbMUM2, ZBIST_0140,
ZbYPC1, ZbSEC16, ZbMSI1, ZbTAL1, ZbKAP95, ZbVRP1, ZbERV1, ZbMID2, ZBIST_0204, ZbUBR2, ZbCYR1, ZbSYS1, ZbSFI1, ZbPRE3, ZbSSL1, ZbPPR1, ZbSNX4, ZbKAR2, ZbPML1, ZbRPT1, ZbSSE1, ZBIST_0282, ZbSMF3, ZbPSO2, ZbSWP1,
ZbIMP1, ZbYIM1, ZbRAM1, ZBIST_0362, ZbUBC13, ZbRAD4, ZBIST_0410, ZbYGL114W, ZbNAB2, ZbGAT2-1, ZBIST_0432, ZbSCS3, ZBIST_0442, ZbSDS24, ZBIST_0451, ZbGAD1, ZBIST_0454, ZbFAA1, ZbHSP30, ZbYMR244W, ZBIST_0475, ZbBUD7, ZBIST_0485, ZbRPN8, ZbRPT4,
ZBIST_0490, ZbNSG2, ZbWSS1, ZBIST_0500, ZbYPL088W-1, ZbYHR138C, ZBIST_0510, ZbCHS7, ZbMDG1, ZbARP3, ZbTOR2, ZbUBA1, ZbMOG1, ZbSAC1, ZbDOA1, ZbYRA2, ZBIST_0576, ZbOYE2, ZBIST_0587, ZbYPT6, ZbHSP60, ZbXDJ1, ZbAPC4, ZbGLC8, ZbTGL3,
ZbPRE5, ZbMBF1, ZbERG7, ZbSWA2, ZbKSP1, ZbUBX5, ZBIST_0654, ZbAKR1, ZbCYC2, ZbCCC2, ZbGLO4, ZbSOL3, ZbRIE1, ZbDNA2, ZbPRP8, ZbMTG2, ZbGCN5, ZbPUP2, ZbENO1, ZbFMO1, ZbSTB5, ZbOYE2-1, ZbOYE2-2, ZbDBF2, ZBIST_0738,
ZbASK10, ZbPCP1, ZbBTN2, ZBIST_0764, ZBIST_0767, ZbVBA1-2, ZbHYR1, ZbSEH1, ZbYBR241C, ZBIST_0791, ZBIST_0792, ZbYPT52, ZBIST_0817, ZbNUP82, ZBIST_0828, ZBIST_0836, ZbSNF7, ZbPIN3, ZBIST_0854, ZBIST_0863, ZbSSH4, ZbMUB1, ZbSBA1, ZbPRR1, ZbRAD27,
ZbKTI12, ZbMTG1, ZbAIP1, ZbYTA12, ZbVBA1, ZbAPE1, ZbCTI6, ZbVPS45, ZbTCO89, ZbETR1, ZBIST_0943, ZbRAD28, ZbGAL10, ZbRPT2, ZBIST_0962, ZbADH1, ZbSPP381, ZbARA1, ZbERG24, ZbHCH1, ZbRFC3, ZbMON2, ZbRRI2, ZBIST_1033, ZBIST_1043,
ZbGAS4, ZbOXP1, ZbMAS1, ZBIST_1071, ZbSCC2, ZbCDD1, ZbCCT6, ZbUME6, ZbTCP1, ZbUPC2, ZbAHA1, ZBIST_1117, ZbADR1, ZbMSC3, ZBIST_1136, ZbPCF11, ZBIST_1139, ZBIST_1147, ZbPRP42, ZbYDL206W, ZbATG18-1, ZbNAS6, ZbPHO81, ZbUGA4-1, ZBIST_1180,
ZBIST_1182, ZbKEL1, ZbPFK1, ZbNBP35, ZBIST_1221, ZBIST_1232, ZbRSA1, ZbOXR1, ZbNPY1, ZbALG2, ZbBBC1, ZbYDR306C, ZbPCL5, ZbLHS1, ZbARG7, ZbSMY1, ZbVMA5, ZbKHA1, ZbGSH1, ZbTRX1, ZbFRE8, ZbSEC26, ZbPRC1, ZbUBP15, ZbNYV1,
ZbGIS3, ZbIOC2, ZbKIN2, ZbICT1, ZBIST_1469, ZBIST_1475, ZbAHP1, ZbHOG1, ZbHPR1, ZbMSL5, ZbCLF1, ZbDOP1, ZbSAN1, ZBIST_1495, ZbSIL1, ZbSYN8, ZbTPD3, ZbPEX15, ZbCCR4, ZbFRT2, ZbMYO2, ZbSOG2, ZbPRE10, ZBIST_1591, ZBIST_1600,
ZbSAM4, ZbRUP1, ZbSIA1, ZbRVS167, ZBIST_1622, ZbYKL033W-A, ZbFOX2, ZbKTR1, ZbMEH1, ZbPAP1, ZbVPS1, ZbHSE1, ZbUFD4, ZbYJU2, ZBIST_1683, ZbTPO1, ZbHSP104, ZbSSA2, ZBIST_1693, ZBIST_1700, ZbKNS1, ZbSUA7, ZbGEA2, ZBIST_1737, ZbPXP1,
ZbMMS21, ZbYME1, ZbVMA13, ZBIST_1771, ZbSTE18, ZbTIP41, ZbGRR1, ZBIST_1786, ZbYJR096W, ZbYUH1, ZBIST_1791, ZBIST_1799, ZBIST_1809, ZbYMR1, ZbCCP1, ZbHSP150, ZbHSP150-1, ZbMCD4, ZbHAL5, ZbERG20, ZbGAA1, ZBIST_1864, ZbFSH3, ZbTRR1, ZbGRE3,
ZbKIC1, ZBIST_1912, ZbMSN5, ZBIST_1918, ZbSWR1, ZBIST_1923, ZbMSS2, ZBIST_1925, ZbHUL5, ZBIST_1929, ZbALD2, ZbPAH1, ZbMSS11, ZbHLJ1, ZbGET3, ZBIST_1947, ZbTPP1, ZbRPN6, ZbDCP1, ZbRPD3, ZBIST_1973, ZBIST_1978, ZbPFS2, ZbHRT1, ZbBMH1,
ZbISC10, ZbSLO1, ZbYDR109C, ZbPET10, ZBIST_2033, ZbNCA3, ZbCCT7, ZbUBP16, ZBIST_2052, ZbBTS1, ZbDER1, ZBIST_2056, ZbOPT2, ZbSUE1, ZbCAF130, ZBIST_2065, ZbPRE9, ZbPIN3-1, ZbTDH2, ZbXKS1, ZBIST_2078, ZBIST_2083, ZbREC102, ZBIST_2104, ZbFRE3,
ZbCOS111, ZBIST_2110, ZBIST_2111, ZbVPH1, ZbRPO31, ZbRPT5, ZbGCY1, ZbXRS2, ZbYPS1-3, ZbYPS1-4, ZbAPC2, ZbTAF12, ZbCTH1, ZBIST_2183, ZBIST_2184, ZBIST_2185, ZbVHS3, ZbSGT1, ZBIST_2190, ZbROG1-1, ZbAAR2, ZbSSA3, ZbSCS2, ZBIST_2242, ZbSCD6,
ZBIST_2256, ZBIST_2279, ZBIST_2280, ZbVPS27, ZbRAD14, ZbLEU4, ZbMHP1, ZBIST_2304, ZbNPL4, ZbUMP1, ZbSWD3, ZbATG21, ZbSMP1, ZbATG2, ZbZWF1, ZbYNL234W-2, ZbPHO13, ZbYNL217W, ZBIST_2370, ZbPEX17, ZBIST_2382, ZBIST_2390, ZBIST_2394, ZBIST_2400, ZbCDC53,
ZbCDC48, ZbYDL124W, ZbYIH1, ZbSEC28, ZbGET2, ZbRPN2, ZbSEC6, ZBIST_2473, ZbGPP1, ZbCEM1, ZBIST_2484, ZbPRB1, ZBIST_2492, ZBIST_2495, ZbMVP1, ZbTAF4, ZbPLB1, ZbHTZ1, ZbHRD1, ZBIST_2525, ZBIST_2528, ZbSEC9, ZBIST_2537, ZbHEM2, ZbARN1,
ZBIST_2553, ZbRKM1-1, ZbYBT1, ZbSBP1, ZBIST_2565, ZbMDJ1, ZbHSP12, ZbIES1, ZbWWM1, ZbBLM10, ZbULA1, ZbNIC96, ZbYPI1, ZbRPN11, ZbHAA1, ZbRAD54, ZbBUD16, ZbVPS55, ZbSSC1, ZbTAH11, ZbSPF1, ZbMCM3, ZbBUL1-1, ZBIST_2634, ZbRAD23,
ZbGLY1, ZbFRD1, ZbNUS1, ZbSEC31, ZBIST_2662, ZbCPR6, ZbRPO21, ZbCCT4, ZbPTP2, ZbCOX11, ZbWTM2, ZbPEP4, ZBIST_2733, ZBIST_2751, ZbSSN3, ZbELC1, ZBIST_2787, ZBIST_2788, ZbLGE1, ZbVAB2, ZbCCT3, ZbTPI1, ZBIST_2839, ZBIST_2840, ZbCDC34,
ZBIST_2845, ZbSEC18, ZbSPT7, ZbUBC4, ZbRIB1, ZBIST_2864, ZbSTU1, ZbYBL036C, ZBIST_2873, ZbDMA2, ZbNDT80, ZbYNL134C, ZbSRV2, ZBIST_2955, ZbMLP1, ZBIST_2971, ZbUBP7, ZbFLR1, ZBIST_2986, ZbDAL5-1, ZBIST_2991, ZbDAK1, ZbPOB3, ZBIST_3014, ZbNTE1,
ZbCMP2, ZbTUS1, ZbCYB2, ZbYKT6, ZbMIA40, ZBIST_3048, ZbRPN13, ZbPXA2, ZbVIP1, ZBIST_3086, ZbUBC9, ZbUSO1, ZbOYE2-3, ZBIST_3125, ZbSOL1, ZbPPG1, ZbATG15, ZbSEC12, ZbTHR4, ZbARE2, ZbFLR1-3, ZbFLR1-4, ZbRPN12, ZbRTG2, ZbHFM1,
ZBIST_3182, ZbPRE4, ZBIST_3193, ZbKAP114, ZbCSE1, ZbHAP2, ZbMXR1, ZBIST_3225, ZbNIF3, ZbLAS17, ZBIST_3253, ZbYLR278C, ZbMCM5, ZbGAC1, ZbYCS4, ZBIST_3265, ZbPDR8, ZbSPP41, ZBIST_3281, ZbTOM1, ZbRAD52, ZbUSA1, ZbTSA2, ZBIST_3327, ZbRPN9,
ZbHSP26-1, ZbYAP1, ZbSIP1, ZbVPS24, ZBIST_3355, ZbUGP1, ZbTUL1, ZbGSY1, ZBIST_3366, ZBIST_3367, ZbSYM1, ZbLST8, ZbSIS1, ZbYCP4-2, ZbRVS161, ZbATO2-1, ZbADP1, ZbPGK1, ZbPOL4, ZbGLC3, ZbUBC8, ZbVAC8, ZbEDC3, ZbNPP1, ZbHSP26-2,
ZbROX3, ZbXRN1, ZbNUP49, ZbPEP1, ZbPIM1, ZbRRN10, ZbGDI1, ZbMAG1, ZbDDI1, ZBIST_3488, ZbDOA4, ZbTPS2, ZBIST_3504, ZBIST_3536, ZbCSM1, ZbMVD1, ZbFEN2, ZbFCY21-1, ZbGIP2, ZBIST_3569, ZBIST_3575, ZBIST_3580, ZBIST_3582, ZBIST_3584, ZbCST6,
ZbCAP2, ZbERG28, ZBIST_3598, ZbSSM4, ZbULP2, ZbRPB3, ZbHIS6, ZbVID28, ZbYPS1-5, ZbRIB5, ZbSQT1, ZbSTS1, ZbDSN1, ZbAFG3, ZbPRE1, ZbAPJ1, ZbTMA108, ZbMCH2, ZbEND3, ZbCCT2, ZbMKT1, ZBIST_3659, ZBIST_3671, ZbSEC8, ZbFES1,
ZbYDR541C-1, ZbISA2, ZBIST_3697, ZbMED1, ZbRAD16, ZBIST_3729, ZbAGP2, ZbMEC1, ZBIST_3739, ZbTWF1, ZbPRE2, ZbCOG4, ZbYTH1, ZbRPN7, ZbCTT1, ZBIST_3786, ZbPAN1, ZBIST_3791, ZBIST_3795, ZbPRE6, ZbRPR2, ZbYAP5, ZbGAS5, ZbARO10, ZbRGA1,
ZbCAT5, ZbUBP2, ZbSMC5, ZbSWC3, ZBIST_3826, ZBIST_3830, ZbUBP6, ZbIFM1, ZBIST_3841, ZbATG18, ZBIST_3852, ZbARG4, ZBIST_3859, ZbSCH9, ZBIST_3895, ZbBUD6, ZbRFA1, ZbSCL1, ZbSLA1, ZbTRP5, ZbAHC1, ZbMAM3, ZbPRP11, ZbNPC2, ZbSIT4,
ZbIRA2, ZbRPN1, ZbDAP2, ZBIST_4025, ZbAPE2, ZbINM2, ZBIST_4046, ZbSSD1, ZbOYE2-4, ZbHOM2, ZBIST_4084, ZbRRN5, ZBIST_4094, ZBIST_4095, ZbACF2, ZbPEP3, ZbCDC37, ZBIST_4107, ZBIST_4115, ZbHSP42, ZbDIA1-2, ZbYPL088W-3, ZbPDC1-1, ZbARN2, ZbERO1,
ZbVPS9, ZbPRE8, ZbMSC1, ZbRSC9, ZbALO1, ZbGTR1, ZbPOG1, ZbQDR2, ZbYDJ1, ZbMTQ1, ZbARP5, ZBIST_4191, ZbHIS5, ZbNUP159-1, ZbVAC7, ZBIST_4198, ZbSEC24, ZBIST_4204, ZbPFK26, ZbMOB1, ZbALG11, ZbSLM1, ZbPUP3, ZBIST_4218, ZbSHP1,
ZbPTC3, ZbPIN4, ZbTEX1, ZbDSL1, ZbCWC23, ZbUFD1, ZbLYP1, ZbCAN1, ZbTFS1, ZBIST_4300, ZbAGP1, ZbFRM2, ZbFUS1, ZbLSB5, ZbGRX2, ZbGID7, ZbPDI1, ZbMGR1, ZbSPS1, ZbAPA1, ZBIST_4345, ZBIST_4346, ZBIST_4366, ZbRPT6, ZbTGL4,
ZbATX2, ZBIST_4379, ZbRTS2, ZbYAT2, ZbRPN3, ZbSTE24, ZbECM27, ZbYDR131C-1, ZBIST_4445, ZBIST_4448, ZbCDC36, ZbCDC9, ZbENT1, ZbATG9, ZbRPN5, ZBIST_4475, ZbMCA1, ZbYPL113C, ZbPEX25, ZBIST_4501, ZbMGM101, ZbRPN10, ZBIST_4517, ZbSTR2, ZbECM29,
ZbUBI4, ZbYPL088W-4, ZbSUV3, ZbPBI2, ZbCAB2, ZbSAM50, ZbSDS3, ZbAVT7, ZbSSN8, ZBIST_4578, ZBIST_4596, ZBIST_4597, ZBIST_4601, ZbTPS3, ZbYMR262W, ZbCUE1, ZBIST_4636, ZbYML131W, ZbSWP82, ZbOTU1, ZBIST_4653, ZbFET5, ZbBBC1-1, ZBIST_4667, ZbTUB2,
ZbRIM15, ZbNTH2, ZbYRB1, ZbRAD57, ZbTRP1, ZBIST_4726, ZbSLX5, ZbERP3, ZbDAL1, ZbRPN4, ZbGPD1, ZbHSP10, ZbPRP3, ZBIST_4751, ZbSTI1, ZbMCH4-1, ZbHSP78, ZbJLP1-2, ZbMDL2, ZbPCM1, ZbHIM1, ZbMNR2, ZbMSN4, ZbELM1, ZbSTR3,
ZbMDS3, ZBIST_4831, ZbGAB1, ZbGDB1, ZbCAT2, ZbPUP1, ZbISN1, ZbPDR5-3, ZBIST_4876, ZbRPB2, ZbSMP3, ZbRPT3, ZbSHE9, ZbLSC1, ZBIST_4899, ZbSRX1, ZbARC19, ZbGTT1, ZbYPL088W-5, ZbYPL088W-6, ZbCDC16, ZBIST_4946, ZBIST_4951, ZbMPE1, ZBIST_4971,
ZbFBA1, ZbPEX12, ZbCSI1, ZbUBC7, ZbSTB4, ZbSOK2, ZbDSK2, ZbTAF8, ZbSAM4-1, ZBIST_5024, ZbJLP1-3, ZbGLO1, ZBIST_5075, ZbPFK2, ZbINP1, ZBIST_5080, ZbPDC1-3, ZbFLO9

RNA-seq analysis - WT vs TF Deletion (indirect evidence; PMID 30237501). Strain IST302. Condition: Cells were cultivated in MM medium until mid-exponential phase was reached (OD at 600 nm 0.6 ± 0.05) and subsequently re-inoculated in three flasks for each strain at an initial optical density of 0.2 ± 0.01 in the same unsupplemented media. After 1 hour of growth, CuSO4 was added to a final concentration of 0.08 mM. 1 hour after this addition, the cells were harvested. Transcription factor gene deletion. Genes positively regulated (890):
ZbRPS27b, ZbTUF1, ZBIST_0040, ZbGCV2, ZbYAR1, ZbSUI3, ZbNEW1, ZBIST_0089, ZbRPL1a, ZbPCL10, ZBIST_0100, ZbBMS1, ZbNIP7, ZbSRP72, ZbKRS1, ZbARO3, ZBIST_0132, ZbMBA1, ZbMOT1, ZbLYS21, ZbRPS9a, ZbRPL21a, ZbRIM2, ZbATP4, ZBIST_0171,
ZbRPL26a, ZBIST_0183, ZBIST_0184, ZbRPP0, ZbSGD1, ZbRPS25a, ZBIST_0194, ZbTIM13, ZbQCR9, ZbYEH2, ZbSOF1, ZbCOX17, ZbDRS1, ZbAVT1, ZbMPP10, ZbCMS1, ZBIST_0255, ZbPAM18, ZbRLP24, ZbHCA4, ZBIST_0294, ZbSHM1, ZbCHK1, ZbMTR4, ZbADE17,
ZbRPL15b, ZbECM16, ZbCOX12, ZbRRB1, ZBIST_0338, ZbRPP1a, ZbRPL13a, ZbRPS16a, ZBIST_0343, ZbSUB2, ZBIST_0347, ZBIST_0348, ZBIST_0351, ZbMSH6, ZbPAB1, ZbCHD1, ZbRLI1, ZbRRP1, ZbRRP8, ZBIST_0397, ZBIST_0404, ZbNSA1, ZBIST_0415, ZbRPS2, ZbMET13,
ZbOLE1, ZbERV14, ZbSPE2, ZbHSH49, ZBIST_0458, ZbRPL20b, ZbNOP58, ZbSLY41, ZbRNT1, ZbCPA1, ZbRBL2, ZBIST_0484, ZbGCD1, ZBIST_0504, ZbCBK1, ZbRPL42a, ZbDCD1, ZbPSD1, ZBIST_0527, ZbSUR7, ZBIST_0538, ZbCBF1, ZbMNN4, ZbRPA12, ZbLOS1,
ZbLIA1, ZbOPI3, ZbMIR1, ZbYMC1, ZbDIA1-1, ZbRRS1, ZBIST_0584, ZbRPS10a, ZbRRP5, ZbRPS28b, ZbRED1, ZBIST_0602, ZbMRX14, ZbMRPL1, ZbYOR1, ZbNIP1, ZbZUO1, ZbELP6, ZbSDH4, ZbUTP8, ZbNOP10, ZbLRP1, ZBIST_0655, ZbUTP4, ZbTIM11,
ZbMRPL35, ZbEXO1, ZBIST_0678, ZbSDA1, ZBIST_0695, ZbDBP8, ZbNOP19, ZbNMD3, ZbSWE1, ZbRPS22a, ZbRPS14b, ZbSOP4, ZbYJL193W, ZbCDC6, ZbUTP22, ZbRPC40, ZbMRD1, ZbVAS1, ZbRRP46, ZbNOP7, ZBIST_0771, ZbENP1, ZbLSG1, ZBIST_0782, ZbRPL28,
ZbVPS51, ZBIST_0797, ZbSMC3, ZbARG2, ZBIST_0811, ZbUTP18, ZbREI1, ZbMRPL37, ZBIST_0834, ZbAPL2, ZbASC1, ZbSHE2, ZbILV2, ZbRRN3, ZbOAC1, ZbUTP15, ZbADH3, ZbRKM3, ZbRPL4a, ZbHMT1, ZbGCV1, ZbSES1, ZbRPS11a, ZBIST_0952, ZbYRO2,
ZBIST_0954, ZbGAL1, ZbGAL7, ZBIST_0959, ZbMAK5, ZbSUP45, ZbRPB5, ZbMSH2, ZBIST_0978, ZbTRM10, ZbRSM28, ZbPUF6, ZbPOP3, ZbMRPL10, ZbRPL18a, ZbRPS19a, ZbTRM11, ZbMDH2, ZbRPL25, ZbMRPS18, ZbKRI1, ZbALR1, ZbEMW1, ZbDAL82, ZBIST_1058,
ZBIST_1063, ZbSHH4, ZbCSN9, ZbRPS31, ZBIST_1079, ZbUPS2, ZbHAS1-1, ZbLIP2, ZBIST_1111, ZbGCD6, ZbBUR2, ZbIFH1, ZbUTP13, ZbHTB1, ZbHTA2, ZbGGC1, ZbTRM8, ZbMRPL11, ZbCOX20, ZbLYS4, ZbRSM27, ZbMRPL9, ZbIMP3, ZbSKG6, ZbILV3,
ZbSMI1, ZBIST_1172, ZbILV5, ZbADE13, ZbADE6, ZBIST_1205, ZbVHT1, ZbRPS22a-1, ZbWSC4, ZbRIX7, ZBIST_1228, ZBIST_1235, ZbDBP3, ZbHNM1, ZBIST_1242, ZbMNP1, ZBIST_1258, ZBIST_1264, ZbRPC11, ZbBFR2, ZbSUM1, ZbPAN5, ZbSSZ1, ZbRRP3, ZbSSF1,
ZbIPK1, ZbDYS1, ZbOMS1, ZbRRP4, ZbSTL1, ZbCAM1, ZbRRP14, ZbARG3, ZbMRPL49, ZBIST_1350, ZBIST_1352, ZbRPC37, ZbDBP7, ZbRPS0a, ZbNHP2, ZbMNN10, ZBIST_1388, ZbMDM30, ZbELO3, ZBIST_1395, ZbLHP1, ZbFBP1, ZbHAS1, ZbTDA1, ZbFOL2,
ZbJNM1, ZBIST_1430, ZbDYN3, ZbADE4, ZbSCW4, ZbGAS1, ZbPXR1, ZBIST_1449, ZbTRM1, ZbMDN1, ZBIST_1498, ZbRPS15, ZbDEP1, ZbNOP12, ZbPMT2, ZbMAK16, ZbPOP5, ZbRPA43, ZbRPA190, ZbFUN12, ZbRBG1, ZBIST_1547, ZbCLN3, ZbGDS1, ZbCIR2,
ZbVTS1, ZbGCV3, ZBIST_1571, ZbPRT1, ZbRAD17, ZbRPS12, ZbMRS6, ZbNDD1, ZbNUD1, ZbECM1, ZbGDH1, ZBIST_1595, ZBIST_1597, ZbPHO3, ZbIDH2, ZbEFT1, ZbATO3, ZBIST_1619, ZbRPP2b, ZbPRS3, ZbTCD2, ZbLEU5, ZbCTP1, ZbECM9, ZbMET14,
ZbMRP17, ZbRPL14a, ZbMRT4, ZBIST_1696, ZbSPA2, ZbMRPL15, ZbACO1, ZbMET17, ZbRPA135, ZBIST_1720, ZbURB2, ZbSNU13, ZBIST_1727, ZbTIM9, ZBIST_1746, ZBIST_1767, ZBIST_1773, ZBIST_1774, ZbRPL43a, ZbSFC1, ZbURA7, ZbCPA2, ZbCIS3, ZBIST_1825, ZbEBP2,
ZbNSA2, ZbALT1, ZbGUA1, ZbGAS3, ZBIST_1894, ZbMRP1, ZBIST_1905, ZbHXT6, ZBIST_1909, ZbMRPS28, ZbGAR1, ZbRPF1, ZbMME1, ZbPOL3, ZbATG16, ZBIST_1949, ZbCDC33, ZbPFK27, ZbTMT1-1, ZbPEP1-2, ZbARX1, ZbEMP70, ZbRAX2, ZbKTR2, ZbUTP30,
ZbTIF1, ZbRPS21b, ZbURA2, ZbGCD14, ZbLSM1, ZBIST_2029, ZbGAP1, ZbEGT2-1, ZbADE3, ZbERG12, ZBIST_2119, ZbYTM1, ZbEFR3, ZBIST_2132, ZbCTM1, ZbESF1, ZbDIP2, ZBIST_2167, ZbRAT1, ZBIST_2181, ZbRPL3, ZbYNG1, ZbRPS8b, ZbKAP123, ZbRPL23b,
ZbMRP21, ZbRPL32, ZbASN1, ZbNOC4, ZbRRP9, ZbCOG2, ZBIST_2248, ZbTOM5, ZbRPS23b, ZBIST_2267, ZbCLB5, ZbCHO1, ZbRPL36b, ZbYAH1, ZbCLN1, ZbROT1, ZbERG2, ZbTOM40, ZbURM1, ZbNUP192, ZbSDH1, ZbMGR2, ZbNOG1, ZbRPS6a, ZbSIR1,
ZbPDR16, ZBIST_2360, ZbPOP1, ZbADE12, ZBIST_2375, ZbMER1, ZbSSB2, ZbCDC13, ZbRRI1, ZbMRPL19, ZbIPI3, ZBIST_2413, ZbRHO5, ZbRPS3, ZbMRPL22, ZBIST_2418, ZbLYS21-1, ZbRPP1b, ZbVCX1, ZbSER3, ZbICP55, ZBIST_2452, ZbMAM33, ZbYOS1, ZbRPS24b,
ZbALD5, ZbRNR1, ZbFIS1, ZbFCY21, ZbMMF1-1, ZbRPL17b, ZbUTP23, ZbTOP1, ZbRCL1, ZbPLB1-1, ZbRRN11, ZbCGR1, ZBIST_2519, ZbRPL30, ZbRPL24b, ZBIST_2523, ZbENP2, ZbCHO2, ZbNSR1, ZbRPL8b, ZBIST_2581, ZbSMC1, ZbRRP12, ZbMRPS16, ZBIST_2593,
ZbCHL1, ZbLOC1, ZbANB1, ZBIST_2653, ZBIST_2673, ZbKAP120, ZbNAN1, ZbRPB10, ZbRUD3, ZbRPL5, ZbMCT1, ZbODC2, ZbRPB8, ZbISU2, ZbRPL33a, ZbNOP53, ZBIST_2717, ZbPUS7, ZbRAD53, ZBIST_2747, ZBIST_2748, ZbRPL9b, ZBIST_2759, ZbMET32, ZbNOP4,
ZbMNN9, ZbPHO8, ZbKRE2, ZbSUR1, ZBIST_2795, ZBIST_2807, ZbNOP16, ZbNUG1, ZbTMA20, ZbSUI2, ZbRPC17, ZbVTC4, ZBIST_2831, ZBIST_2832, ZBIST_2835, ZbDBF4, ZbRPG1, ZbMAK21, ZbMIS1, ZBIST_2856, ZbRPL19a, ZBIST_2858, ZBIST_2859, ZbPET9, ZbPOL12,
ZbRKI1, ZbRPS7a, ZbOCA1, ZbPOL1, ZbLEU4-1, ZBIST_2896, ZbNOP15, ZbCYB5, ZbDBP2-1, ZbDBP2, ZbRPC19, ZbNCS2, ZbCOX23, ZbTOM70, ZbTOM22, ZbKRE33, ZbRPC31, ZBIST_2945, ZbRNY1-1, ZbPAN6, ZbRPL40b, ZbPOT1, ZbDUS1, ZbBET5, ZbFPR3,
ZbRPL6b, ZbTEM1, ZbRPS1a, ZbOGG1, ZbTSR2, ZbIMD2, ZbDPH2, ZbPRS1, ZbUTP21, ZbRPL31a, ZBIST_3089, ZbAFG2, ZbCOX9, ZbCOX8, ZBIST_3101, ZbRPS29b, ZbTSR1, ZbIKI3, ZbNAM2, ZbRSA4, ZbBUD31, ZBIST_3145, ZbPWP2, ZbMRPL50, ZbBUD23,
ZBIST_3160, ZbSMM1, ZbADE5,7, ZBIST_3209, ZbERJ5, ZBIST_3212, ZbSAH1, ZbVRG4, ZbARB1, ZbSMB1, ZBIST_3247, ZbDBP9, ZbYRM1, ZbMRPL28, ZbGUK1, ZBIST_3287, ZbRPS18b, ZbYML6, ZbUTP6, ZbRPS17a, ZbECM11, ZbAPT1, ZbTAF11, ZbGPI17, ZbTRM9,
ZbTIF35, ZbGIS4, ZbRPL12a, ZbERG5, ZbBUD22, ZbCLU1, ZbRPS20, ZBIST_3358, ZbDPH5, ZbRCK2, ZbYEF3, ZbIDP2, ZbRLP7, ZbCBF5, ZbDOM34, ZbCDC10, ZbMRPL32, ZbCIT1, ZBIST_3416, ZbATO2, ZBIST_3427, ZBIST_3428, ZbCWH43, ZbFDH1, ZbROK1,
ZbATP20, ZbRFT1, ZBIST_3479, ZbRPS13, ZbSPT15, ZbJLP1, ZbVBA2, ZbAGP3, ZbZRT1, ZbESF2, ZbNOG2, ZBIST_3526, ZbLYS9, ZbTRM112, ZBIST_3539, ZbMNN5, ZBIST_3554, ZbRPL34b, ZbHIS1, ZbRSM18, ZbPKP1, ZbCKA1, ZbIRR1, ZbTIM44, ZbQCR6,
ZBIST_3608, ZBIST_3609, ZbRPL2b, ZbSAL1, ZBIST_3654, ZBIST_3662, ZbPOL30, ZbTIM12, ZbLYS2, ZBIST_3713, ZBIST_3714, ZbMRL1, ZbTEF1, ZbCKS1, ZBIST_3740, ZbSNT309, ZbRPL11a, ZbELO2, ZbACO2, ZBIST_3771, ZBIST_3772, ZBIST_3774, ZbCTF18, ZbADE2, ZbDED81,
ZbYHR020W, ZbRPS4a, ZbFAU1, ZbBAT1, ZbOXP1-1, ZBIST_3873, ZBIST_3876, ZbFLR1-6, ZbSNO4, ZbRPL38, ZbTAD3, ZbEFB1, ZbVPS8, ZbERG26, ZbCOG7, ZbERG4, ZbLEU1, ZBIST_3958, ZbRPL27a, ZbDIA4, ZBIST_3964, ZbDDL1, ZbDBP10, ZbSLM3, ZbRTG1,
ZbBRX1, ZbATP19, ZbCIC1, ZbRNH202, ZBIST_4036, ZbPUT2, ZbSUR2, ZbATP5, ZbPAM16, ZbUTP10, ZBIST_4074, ZbRPA14, ZBIST_4088, ZbTRM82, ZbSTM1, ZbARG82, ZBIST_4126, ZbCOX14, ZbPHO84, ZbMSK1, ZbTOM7, ZBIST_4171, ZbRPL16a, ZbRPL9b-1, ZbGCD10,
ZbNOP2, ZbCOX5a, ZbBOP3, ZbMET6, ZBIST_4227, ZbDOT6, ZbSUI1, ZbYNL247W, ZBIST_4239, ZbJJJ3, ZbRPA49, ZbMRPL17, ZBIST_4247, ZbGIS2, ZbFOL1, ZBIST_4276, ZbGOR1, ZBIST_4290, ZbEMG1, ZbLCD1, ZbRPL37a, ZbPLM2, ZbVTA1, ZbSAM2, ZbLPP1,
ZbGIN4, ZbRRP7, ZBIST_4319, ZbSRO9, ZbATG22, ZbFPR2, ZbSPB1, ZbPRD1, ZBIST_4348, ZBIST_4349, ZbKRR1, ZbMRC1, ZbMNT2, ZBIST_4364, ZbTIF4631, ZbCDC21, ZbRPF2, ZbMTD1, ZbTRZ1, ZbCYT1, ZbGCD11, ZbRPS5, ZbATP2, ZbRPA34, ZBIST_4447,
ZbNOP56, ZBIST_4454, ZbCLB4, ZbSAS10, ZbRPC53, ZbNOP14, ZbRET1, ZbNOC2, ZBIST_4483, ZbMET5, ZbUTP9, ZBIST_4539, ZbENT4, ZBIST_4545, ZbCYK3, ZbKTR7, ZBIST_4572, ZbSIW14, ZbICE2, ZbLYS12, ZBIST_4589, ZbFYV10, ZbIDH1, ZbCOX7, ZbPET111,
ZbTIF11, ZbSCS7, ZBIST_4621, ZBIST_4624, ZBIST_4629, ZbJLP1-1, ZbZRT1-1, ZbRPL10, ZbBUD20, ZBIST_4671, ZbRPL22a, ZbHAC1, ZbSHM2, ZbBUD27, ZbATP16, ZbMCD1, ZbUTP20, ZbHTA2-1, ZbHTB1-1, ZbHHF2, ZbHHT2, ZbNOP1, ZbTSC13, ZbADE1, ZbKIN3,
ZBIST_4746, ZbDIM1, ZBIST_4769, ZbATP15, ZBIST_4776, ZbERB1, ZbCSM3, ZbYNK1, ZBIST_4788, ZbRCH1, ZbASK1, ZbLCP5, ZbSAK1, ZbCOX4, ZBIST_4817, ZbRPS26a, ZbCOX13, ZbGCN1, ZbRPC82, ZbERD1, ZbRRP17, ZbSME1, ZbPDR5-1, ZbUTP5, ZbSXM1,
ZbMDM32, ZbPNO1, ZbTHI80, ZBIST_4902, ZbCYT2, ZbTIM10, ZbCCE1, ZbURB1, ZbMGA2, ZbMAK11, ZbBIO4, ZbYRM1-1, ZbTMA19, ZbMRPL3, ZbDCW1, ZbPRI2, ZbYCT1-2, ZBIST_4991, ZbPDR15, ZbMRPL33, ZbDSS1, ZbIMP4, ZBIST_5025, ZBIST_5026, ZBIST_5048,
ZbOPT1-1, ZbGCN4, ZbPDR12, ZbKTR3, ZbYJL218W, ZbDAL3-1, ZBIST_5091, ZBIST_5100, ZbFET4-1, ZbFLO11-1, ZBIST_5107, ZbHXT3, ZbPDR12-2, ZbPEP1-5, ZBIST_5130

RNA-seq analysis - WT vs TF Deletion (indirect evidence; PMID 30237501). Strain IST302. Condition: Cells were cultivated in MM medium until mid-exponential phase was reached (OD at 600 nm 0.6 ± 0.05) and subsequently re-inoculated in three flasks for each strain at an initial optical density of 0.2 ± 0.01 in the same unsupplemented media. After 1 hour of growth, acetic acid (adjusted to pH 4.0) was added to a final concentration of 140 mM. 1 hour after this addition, the cells were harvested. Transcription factor gene deletion. Genes positively regulated (143):
ZbMMF1, ZBIST_0028, ZBIST_0039, ZBIST_0040, ZbMIG2, ZbHSP26, ZbDDR48, ZbTSC3-2, ZBIST_0124, ZbPGI1, ZBIST_0421, ZbMET8, ZbHSP30, ZbYMR244W, ZbHRK1, ZbYHR138C, ZbYGP1, ZbARP3, ZbRIE1, ZbENO1, ZBIST_0744, ZbBTN2, ZbTPO3, ZbYJL070C, ZbPIN3,
ZBIST_0876, ZbYPS1, ZBIST_0887, ZBIST_0952, ZbYRO2, ZbADH1, ZbIZH1, ZBIST_1061, ZBIST_1221, ZbPDC1, ZbSTP3, ZbCLN3, ZBIST_1600, ZbIDH2, ZbHSP104, ZbATH1, ZbHSP150, ZBIST_1894, ZBIST_1990, ZbNCA3, ZbTDA10, ZbGCY1, ZBIST_2167, ZbMTH1, ZbRSB1,
ZbGPT2, ZbSSA3, ZbMHP1, ZBIST_2304, ZbMCR1-1, ZbDBR1, ZbZWF1, ZbYNL234W, ZBIST_2390, ZbICL1, ZbFCY21, ZbMMF1-1, ZbFUM1, ZbPLB1-1, ZbPLB1, ZbTPI1, ZBIST_2867, ZbRAS2, ZBIST_2933, ZbHXK2, ZBIST_3254, ZbGIS4, ZBIST_3376, ZbCIT1, ZbPGK1,
ZbPOL4, ZBIST_3439, ZbHSP26-2, ZbFDH1, ZBIST_3490, ZbTPS2, ZbJLP1, ZbAGP3, ZbABP1, ZbPIC2, ZbTPS1, ZBIST_3848, ZbPES4, ZBIST_3873, ZbIRC7, ZbFLR1-6, ZbSGE1, ZbPMC1, ZbSOD2, ZBIST_4004, ZBIST_4024, ZbOYE2-4, ZbHSP42, ZBIST_4122, ZbRPM2,
ZbMSK1, ZbKGD1, ZbLAP2, ZBIST_4279, ZbGOR1, ZbGLK1, ZBIST_4364, ZbENT1, ZBIST_4519, ZBIST_4539, ZBIST_4572, ZbSIW14, ZbIDH1, ZbTPS3, ZBIST_4629, ZbBBC1-1, ZbYAT1, ZbGPD1, ZbHSP78, ZbMND1, ZbCOM2, ZbLSC1, ZBIST_4902, ZbDAK2, ZBIST_4948,
ZBIST_4971, ZbFBA1, ZbNDI1, ZBIST_5024, ZbQDR2-1, ZBIST_5048, ZbOPT1-1, ZbPFK2, ZbPDR12, ZbDUR1,2, ZbYJL218W, ZbDAL3-1, ZBIST_5091, ZbCDC1-10, ZBIST_5100, ZbFLO11-1, ZbSED1, ZbPDR12-2

RNA-seq analysis - WT vs TF Deletion (indirect evidence; PMID 30237501). Strain IST302. Condition: Cells were cultivated in MM medium until mid-exponential phase was reached (OD at 600 nm 0.6 ± 0.05) and subsequently re-inoculated in three flasks for each strain at an initial optical density of 0.2 ± 0.01 in the same unsupplemented media. After 1 hour of growth, cultures were collected and set as the control conditions. Transcription factor gene deletion. Genes positively regulated (98):
ZBIST_0039, ZBIST_0043, ZbTSC3-2, ZBIST_0124, ZbMSI1, ZBIST_0184, ZbTFB5, ZbYGP1, ZbARP3, ZBIST_0609, ZbTPO3, ZBIST_0876, ZbYPS1, ZBIST_0952, ZbYRO2, ZBIST_0954, ZBIST_1061, ZbSPC19, ZbRSM27, ZbWSC4, ZBIST_1215, ZbHSF1, ZbECM2, ZbNRG2, ZbPDC1,
ZBIST_1388, ZbELO3, ZbSTP3, ZbACS1, ZBIST_1600, ZBIST_1894, ZbSPT20, ZbTIM17, ZbSPT10, ZbSPC34, ZBIST_2056, ZbEGT2-1, ZbRSB1, ZbYNL234W, ZbSNP1, ZbMMF1-1, ZbPLB1, ZBIST_2625, ZbBUD16, ZBIST_2710, ZBIST_2787, ZBIST_2933, ZbRRD1, ZBIST_2987, ZBIST_3116,
ZBIST_3145, ZBIST_3212, ZbECI1, ZbGIS4, ZbGSY1, ZbATO2, ZBIST_3490, ZbJLP1, ZbAGP3, ZBIST_3558, ZbBIM1, ZbROX1-1, ZBIST_3841, ZBIST_3873, ZbFLR1-6, ZBIST_4004, ZbDPP1, ZbSTB3, ZbMSK1, ZbFRE3-2, ZbGOR1, ZBIST_4364, ZbIDH1, ZBIST_4592, ZBIST_4629,
ZbIES3, ZbARG80, ZbMND1, ZbCOM2, ZBIST_4876, ZbCAT8, ZBIST_5023, ZBIST_5035, ZbQDR2-1, ZBIST_5048, ZbOPT1-1, ZbPDR12, ZbYJL218W, ZbDAL3-1, ZBIST_5091, ZBIST_5093, ZbPDC1-3, ZbCDC1-10, ZBIST_5100, ZbFET4-1, ZbSED1, ZbPDR12-2, ZBIST_5132

RNA-seq analysis - WT vs TF Deletion (indirect evidence; PMID 30237501). Strain IST302. Condition: Cells were cultivated in MM medium until mid-exponential phase was reached (OD at 600 nm 0.6 ± 0.05) and subsequently re-inoculated in three flasks for each strain at an initial optical density of 0.2 ± 0.01 in the same unsupplemented media. After 1 hour of growth, cultures were collected and set as the control conditions. Transcription factor gene deletion. Genes negatively regulated (55):
ZbHSC82, ZbBMS1, ZbPUS1, ZbSEC16, ZBIST_0204, ZBIST_0310, ZbRRB1, ZbBRR2, ZbRRP8, ZbRNT1, ZbOSH3, ZbENP1, ZbUTP18, ZbREI1, ZbSPO75-1, ZbMDH2, ZbMUD2, ZbINO2, ZbMTW1, ZbSNF6, ZbTPO1, ZbSPA2, ZbURB2, ZbSRO7, ZbEBP2,
ZbASF1, ZbRBG2, ZbFRE3, ZbRAT1, ZbASE1, ZbSEC62, ZbRRP12, ZbHAA1, ZBIST_2645, ZBIST_2669, ZbNOP53, ZbSPT7, ZbYLR419W, ZbFCY21-1, ZbRPB3, ZbPIL1, ZbYJL206C, ZbRRN6, ZbARG82, ZbARP5, ZbNUP133, ZbRPC53, ZBIST_4524, ZbFAP1, ZbRRN9,
ZBIST_4636, ZbSWP82, ZbJLP1-2, ZBIST_4776, ZBIST_5130

RNA-seq analysis - WT vs TF Deletion (indirect evidence; PMID 30237501). Strain IST302. Condition: Cells were cultivated in MM medium until mid-exponential phase was reached (OD at 600 nm 0.6 ± 0.05) and subsequently re-inoculated in three flasks for each strain at an initial optical density of 0.2 ± 0.01 in the same unsupplemented media. After 1 hour of growth, acetic acid (adjusted to pH 4.0) was added to a final concentration of 140 mM. 1 hour after this addition, the cells were harvested. Transcription factor gene deletion. Genes negatively regulated (43):
ZbNIP7, ZbACB1, ZBIST_0204, ZbCIN4, ZbRRP1, ZBIST_0415, ZbRAX1, ZbELP6, ZbKRE6, ZBIST_0777, ZbUTP18, ZbGAL7, ZbERG24, ZbHCH1, ZbSTL1, ZbFOL2, ZbTPO1, ZbHXT6, ZBIST_1909, ZbSUE1, ZbCTS2, ZBIST_2252, ZbSEC4, ZbHAA1, ZBIST_2735,
ZBIST_2991, ZBIST_3332, ZbCDC10, ZbFTR1, ZBIST_3508, ZbFCY21-1, ZbPKP1, ZbSWD1, ZBIST_3964, ZBIST_4030, ZbDLD3, ZbRPL9b-1, ZbUPS2-1, ZBIST_4636, ZbAPC11, ZbYPL113C-1, ZbPRI2, ZBIST_5130
